# SNAP25
Type: protein
Organism: Homo sapiens
Identifier: P60880
Protein name: Synaptosomal-associated protein 25

Curated causal relations that act on it:
CADPS (Calcium-dependent secretion activator 1) up-regulates the activity of SNAP25 by binding; target in SNARE_complex.
  Evidence (PMID 24363652; Homo sapiens, neuron): CAPS interacted independently with either syntaxin-1 or SNAP-25 suggesting that CAPS might promote QaQbc-SNARE heterodimer formation. CAPS binding to syntaxin-1 was mediated by the membrane-proximal C-terminal SNARE motif (H3) and membrane linker domain sequences of syntaxin-1

CADPS2 (Calcium-dependent secretion activator 2) up-regulates the activity of SNAP25 by binding; target in SNARE_complex.
  Evidence (PMID 24363652; Homo sapiens, neuron): CAPS interacted independently with either syntaxin-1 or SNAP-25 suggesting that CAPS might promote QaQbc-SNARE heterodimer formation. CAPS binding to syntaxin-1 was mediated by the membrane-proximal C-terminal SNARE motif (H3) and membrane linker domain sequences of syntaxin-1

SNAPIN (SNARE-associated protein Snapin) up-regulates the activity of SNAP25 by binding.
  Evidence (PMID 18167355; Homo sapiens, SH-SY5Y cell): In the present study, we used yeast two-hybrid analysis to identify a new binding partner of torsinA, the SNARE-associated protein snapin. We have reported that snapin shows a robust interaction with wild type and mutant torsinA. we have demonstrated that this portion of torsinA and/or the adjacent linker region has the additional role of recruiting snapin. we found that snapin, which binds SNAP-25 (synaptosome-associated protein of 25,000 Da) and enhances the association of the SNARE complex with synaptotagmin, is an interacting partner for both wild type and mutant torsinA.

SYT1 (Synaptotagmin-1) up-regulates the activity of SNAP25 by binding; target in SNARE_complex.
  Evidence (PMID 16679567; Homo sapiens, neuron): Because synaptotagmins bind SNAP-25 and Ca2+, SNAP-25 has also been linked to the Ca2+ dependence of exocytosis (42). One model suggests that synaptotagmin blocks full SNARE fusion pore formation by binding to t-SNAREs.This interaction prevents fusion from occurring in the absence of calcium. When Ca2+ is present, synaptotagmin releases the t-SNAREs so they can fully zipper with the v-SNARE, leading to fusion

PRKCA (Protein kinase C alpha type) up-regulates SNAP25 by phosphorylation at Ser187 (RIMEKADsNKTRIDE).
  Evidence (PMID 18171919; Homo sapiens, neuron): Phosphorylation of snap-25 at ser187 mediates enhancement of exocytosis by a phorbol ester in ins-1 cells.

OPTN (Optineurin) increases the expression of SNAP25 by transcriptional regulation (indirect).
  Evidence (PMID 22194658; Mus musculus; same result in PC12 cell): SiRNA effectively downregulated optineurin expression in RGC-5 and PC12 stable transfected cells. Optineurin siRNA significantly inhibited cell growth and increased apoptosis in RGC-5 and PC12 cells. Microarray analysis identified 112 differentially expressed genes in optineurin siRNA transfected RGC-5 cells. Quantitative real-time PCR and western blot confirmed that the expression of brain-derived neurotrophic factor (Bdnf), neurotrophin-3(Ntf3), synaptosomal-associated protein 25(Snap25), and neurofilament, light polypeptide(Nefl) was significantly downregulated in RGC-5 and PC12 cells transfected with optineurin siRNA.

NSF (Vesicle-fusing ATPase) down-regulates the activity of SNAP25 by binding; target in SNARE_complex.
  Evidence (PMID 16679567; Homo sapiens, neuron): NSF is an important regulator of SNARE assembly/disassembly. NSF binds to SNAP-25, while in complex with other SNAREs, and hydrolyzes adenosine triphosphate to disassemble the SNARE complex down to monomers

PRKACA (cAMP-dependent protein kinase catalytic subunit alpha) acts, with unknown effect, on SNAP25 by phosphorylation at Thr138 (GGFIRRVtNDARENE).
  Evidence (PMID 12459461; Rattus norvegicus, PC-12 cell): Thr138 as the exclusive site of SNAP-25 phosphorylation by protein kinase A in vivo. PMA or forskolin treatment alone resulted in dramatic phosphorylation of SNAP-25 Ser187 and/or Thr138 without appreciable neurotransmitter release.

PRKCA (Protein kinase C alpha type) acts, with unknown effect, on SNAP25 by phosphorylation at Thr138 (GGFIRRVtNDARENE), Ser187 (RIMEKADsNKTRIDE).
  Evidence (PMID 12459461; Homo sapiens): This study establishes that SNAP-25 is differentially phosphorylated by protein kinase C and protein kinase A in neuroendocrine PC12 cells. Using phosphopeptide mapping and site-directed mutagenesis we identified both Thr138 and Ser187 as the targets of SNAP-25 phosphorylation by protein kinase C